LEFTY2: pathway-derived functional interactions
Reactome functional interaction network. Organism: Homo sapiens.

LEFTY2 inhibits (-) [inhibition, same complex, shared input] ACVR1B, ACVR1C, ACVR2A, ACVR2B, CFC1, CRIPTO, NODAL.
LEFTY2 inhibits (-) [inhibition] GDF1.
LEFTY2 is functionally linked, without direction, to [same reaction] CER1.